Mitochondrial Fe–S cluster biogenesis and Isu degradation
Posttranslational control of the scaffold for Fe–S cluster biogenesis as a compensatory regulatory mechanism. Szymon J. Ciesielski, et al. Curr Genet. ;63(1):51-56. PMC5133177, F1

Mitochondrial Fe–S cluster biogenesis and Isu degradation. Model of regulation of Isu degradation in the mitochondrial matrix. Isu protein, a key component for Fe–S cluster biogenesis (black arrows), is susceptible to degradation by the Lon-type protease Pim1 (red arrows). However, Isu becomes protected from Pim1 driven degradation (red dotted lines) during both the assembly and transfer steps of the process through a combination of partner binding and Fe–S cluster coordination. Isu becomes susceptible to degradation upon completion of the transfer step. Assembly step. Fe–S cluster assembly is initiated by interaction of the scaffold Isu with Nfs1 (). In the yeast S. cerevisiae the scaffold is encoded by two paralogous genes, ISU1 and ISU2; Isu1 and Isu2 are functionally redundant, with Isu1 being predominant and Isu2 less abundant (; ). As a cysteine desulfurase, Nfs1 provides sulfur for synthesis of the cluster. It functions as a Nfs1(Isd11) complex composed of two monomers of Nfs1 and two monomers of Isd11. Isd11 is an accessory protein required for Nfs1 stability and/or function (). Other factors needed for cluster assembly include: Yeast frataxin Yfh1, proposed to serve as an iron donor and/or regulator (), and yeast ferredoxin Yah1, which is functionally coupled with ferredoxin reductase Arh1, to provide electrons required for sulfur reduction (). Transfer step. Following its assembly, the Fe–S cluster is transferred from Isu to a recipient protein (). Transfer requires Hsp70 chaperone machinery composed of Hsp70, and its partnering co-chaperones Jac1 and Mge1 (). Initially Jac1 binds and targets the Isu coordinated Fe–S cluster to Hsp70. Interaction with Isu, coupled with Hsp70 ATPase activity stimulation by the J-domain of Jac1, results in Hsp70:Isu complex formation. As a result, the Fe–S cluster can be transferred via potential carrier proteins such as Grx5 () to the mitochondrial subset of recipient proteins or, through a yet elusive pathway, can be utilized for maturation of cytosolic and nuclear proteins (). Isu is released from Hsp70, due to the nucleotide exchange activity of Mge1 protein (). Upon release, Isu becomes once more susceptible to degradation by Pim1, but can also be recycled and serve as a scaffold for cluster assembly again (gray arrow). Disruption at either the assembly or transfer step leads to increase in Isu levels as shown by analysis of yeast strains having reduced or perturbed function of Yah1, Yfh1, Jac1, Hsp70 or Grx5 protein (; )

Automatic matches of the figure's words to Homo sapiens gene names (unchecked): NFS1, PIM1, FES
